Boldenone (cpd10201) in ModelSEED biochemistry

formula C19H26O2, charge 0, mass 286.0; SMILES C[C@]12CC[C@H]3[C@@H](CC=C4CC(=O)C=C[C@@]43C)[C@@H]1CC[C@@H]2O; InChIKey YCWFSAIGFBNDPM-DYKIIFRCSA-N

Synonyms: (17beta)-17-hydroxyandrosta-1,4-dien-3-one; 1,2-Dehydrotestosterone; 1,2-Didehydrotestosterone; 1,4-Androstadien-17beta-ol-3-one; 1-dehydrotestosterone; 17beta-Boldenone; 17beta-hydroxyandrosta-1,4-dien-3-one; boldenona

KEGG C14502; MetaCyc CPD-23372; ChEBI 34584

Formed in:
- Testosterone + Acceptor <=> Boldenone + Donor-H2 (rxn58937)
Consumed in:
- NADPH + H+ + Boldenone <=> NADP + 17beta-hydroxy-5beta-androst-1-en-3-one (rxn52400)
- Boldenone + Donor-H2 <=> 17beta-Hydroxy-5alpha-androst-1-en-3-one + Acceptor (rxn60037)